Compound: 7alpha,24-Dihydroxy-4-cholesten-3-one
KEGG compound C17331

[Properties]
* Formula: C27H44O3
* Exact mass: 416.3290
* Mol weight: 416.64

[Reactions]
* (24S)-Cholest-5-ene-3beta,7alpha,24-triol + NAD+ <=> 7alpha,24-Dihydroxy-4-cholesten-3-one + NADH + H+ (R08721, EC 1.1.1.181)

[Pathways]
* Primary bile acid biosynthesis (map00120)

[Classification]
* Lipids > ST  Sterol lipids > ST04 Bile acids and derivatives > ST0403 C27 bile acids, alcohols, and derivatives

[Cross-references]
* PubChem: 96023693
* ChEBI: 171686 48701
* LIPIDMAPS: LMST04030170
* J-GLOBAL: J2.806.270B
